OptFlux repository model iAP358: Threonine metabolism
Organism: an organism that the file does not name
5 reactions.

- ATP + L-aspartate => ADP + 4-phospho-L-aspartate in the cytoplasm. thrA, no gene assigned.
- 4-phospho-L-aspartate + NADPH <=> L-aspartate 4-semialdehyde + NADP(+) + phosphate in the cytoplasm. asd, no gene assigned.
- L-aspartate 4-semialdehyde + NADPH <=> L-homoserine + NADP(+) in the cytoplasm. hom, no gene assigned.
- L-homoserine + ATP <=> ADP + O-phospho-L-homoserine in the cytoplasm. thrB, no gene assigned.
- H2O + O-phospho-L-homoserine <=> L-threonine + phosphate in the cytoplasm. thrC, no gene assigned.